A compound

Properties:
* Formula: C10H16O
* Exact mass: 152.1201
* Mol weight: 152.23

Reactions:
* this compound + NAD+ <=> (+)-(S)-Carvone + NADH + H+ (R06117, EC 1.1.1.275)
* (R)-Limonene + [Reduced NADPH---hemoprotein reductase] + Oxygen <=> this compound + [Oxidized NADPH---hemoprotein reductase] + H2O (R06119, EC 1.14.14.53)

Pathways:
* Monoterpenoid biosynthesis (map00902)
* Limonene and pinene degradation (map00903)
* Microbial metabolism in diverse environments (map01120)

Classification:
* Lipids > PR  Prenol lipids > PR01 Isoprenoids > PR0102 C10 isoprenoids (monoterpenes) > PR010209 Menthane monoterpenoids
* Phytochemical compounds > Terpenoids > Monoterpenoids (C10) > Cyclic monoterpenes

Name of this compound: (+)-trans-Carveol
KEGG compound C11409
Also called: (4S,6R)-trans-Carveol

Cross-references:
* PubChem: 13583
* ChEBI: 15388
* KNApSAcK: C00010883
* J-GLOBAL: J9.143J
